Curated chemical-gene interactions, Comparative Toxicogenomics Database (part 12 of 21)
Organism: Rattus norvegicus

- PTEN inhibits the reaction [the compound results in increased expression of RAC1 protein] (PMID 21195169)
- PTEN protein inhibits the reaction [the compound results in increased phosphorylation of RPS6KB1 protein] (PMID 24111524)
- PTEN protein promotes the reaction [celastrol inhibits the reaction [the compound results in increased phosphorylation of RPS6KB1 protein]] (PMID 24111524)
- Sirolimus inhibits the reaction [the compound results in decreased expression of PTEN protein] (PMID 21195169, 26046303)
- [the compound results in increased abundance of Cadmium] which results in increased expression of PTGFR mRNA (PMID 39012411)
- 4-(4-fluorophenyl)-2-(4-hydroxyphenyl)-5-(4-pyridyl)imidazole inhibits the reaction [[the compound results in increased abundance of Cadmium] which results in increased expression of PTGS2 protein] (PMID 30794693)
- [the compound results in increased abundance of Cadmium] which results in increased expression of PTGS2 mRNA (PMID 34558789)
- [the compound results in increased abundance of Cadmium] which results in increased expression of PTGS2 protein (PMID 30794693)
- N-(N-(3,5-difluorophenacetyl)alanyl)phenylglycine tert-butyl ester inhibits the reaction [[the compound results in increased abundance of Cadmium] which results in increased expression of PTGS2 protein] (PMID 30794693)
- [Silicon Dioxide analog co-treated with the compound] results in increased expression of PTGS2 protein (PMID 22898625)
- [Sodium Selenite co-treated with coenzyme Q10] inhibits the reaction [the compound results in increased expression of PTGS2 protein] (PMID 37967787)
- Telmisartan inhibits the reaction [the compound results in increased expression of PTH1R protein] (PMID 23750309)
- [sodium arsenite co-treated with the compound co-treated with lead acetate] results in decreased expression of PTHLH protein (PMID 23604592)
- Telmisartan inhibits the reaction [the compound results in increased expression of PTHLH protein] (PMID 23750309)
- [the compound results in increased abundance of Cadmium] which results in increased expression of PTPRH mRNA (PMID 39012411)
- [the compound results in increased abundance of Cadmium] which results in decreased expression of PTPRJ mRNA (PMID 39012411)
- [the compound results in increased abundance of Cadmium] which results in decreased expression of PXDN mRNA (PMID 39012411)
- [the compound results in increased abundance of Cadmium] which results in increased expression of PXMP2 mRNA (PMID 39012411)
- [the compound results in increased abundance of Cadmium] which results in increased expression of PYCARD mRNA (PMID 34510229)
- [the compound results in increased abundance of Cadmium] which results in increased expression of PYCARD protein (PMID 34510229, 35384154)
- galangin inhibits the reaction [[the compound results in increased abundance of Cadmium] which results in increased expression of PYCARD protein] (PMID 35384154)
- [the compound results in increased abundance of Cadmium] which results in decreased expression of QPCT mRNA (PMID 39012411)
- [the compound results in increased abundance of Cadmium] which results in decreased expression of RAB32 mRNA (PMID 39012411)
- [the compound results in increased abundance of Cadmium] which results in decreased expression of RAB3A mRNA (PMID 39012411)
- [the compound results in increased abundance of Cadmium] which results in increased expression of RABEPK mRNA (PMID 39012411)
- [the compound results in increased abundance of Cadmium] which results in increased expression of RABGAP1L mRNA (PMID 39012411)
- Acetylcysteine inhibits the reaction [the compound results in increased expression of RAC1 protein] (PMID 21195169)
- AICA ribonucleotide inhibits the reaction [the compound results in increased expression of RAC1 protein] (PMID 21195169)
- Sirolimus inhibits the reaction [the compound results in increased expression of RAC1 protein] (PMID 21195169)
- [the compound results in increased abundance of Cadmium] which results in decreased expression of RAD51D mRNA (PMID 39012411)
- [the compound results in increased abundance of Cadmium] which results in decreased expression of RAI2 mRNA (PMID 39012411)
- [the compound results in increased abundance of Cadmium] which results in decreased expression of RAPGEF2 mRNA (PMID 39012411)
- [the compound results in increased abundance of Cadmium] which results in decreased expression of RARB mRNA (PMID 39012411)
- [the compound results in increased abundance of Cadmium] which results in decreased expression of RASA1 mRNA (PMID 39012411)
- [the compound results in increased abundance of Cadmium] which results in decreased expression of RASA3 mRNA (PMID 39012411)
- [the compound results in increased abundance of Cadmium] which results in increased expression of RASAL2 mRNA (PMID 39012411)
- [the compound results in increased abundance of Cadmium] which results in increased expression of RASD2 mRNA (PMID 39012411)
- [the compound results in increased abundance of Cadmium] which results in decreased expression of RASSF9 mRNA (PMID 39012411)
- [the compound results in increased abundance of Cadmium] which results in increased expression of RBM38 mRNA (PMID 39012411)
- acetovanillone inhibits the reaction [the compound results in increased expression of RELA protein] (PMID 37002251)
- acetovanillone promotes the reaction [Carvedilol inhibits the reaction [the compound results in increased expression of RELA protein]] (PMID 37002251)
- agomelatine inhibits the reaction [[the compound results in increased abundance of Cadmium] which results in increased expression of RELA protein] (PMID 36356678)
- Butylated Hydroxytoluene inhibits the reaction [the compound results in decreased activity of RELA protein] (PMID 16478757)
- the compound results in decreased phosphorylation of and results in decreased activity of RELA protein (PMID 16478757)
- [the compound results in increased abundance of Cadmium] which affects the localization of RELA protein (PMID 35384154)
- [the compound results in increased abundance of Cadmium] which results in increased activity of and affects the localization of RELA protein (PMID 32781062)
- [the compound results in increased abundance of Cadmium] which results in increased expression of RELA protein (PMID 36356678)
- [the compound results in increased abundance of Cadmium] which results in increased phosphorylation of RELA protein (PMID 34510229)
- Carvedilol inhibits the reaction [the compound results in increased expression of RELA protein] (PMID 37002251)
- Carvedilol promotes the reaction [acetovanillone inhibits the reaction [the compound results in increased expression of RELA protein]] (PMID 37002251)
- galangin inhibits the reaction [[the compound results in increased abundance of Cadmium] which affects the localization of RELA protein] (PMID 35384154)
- RELA protein results in decreased susceptibility to the compound (PMID 16478757)
- resolvin D1 inhibits the reaction [the compound results in increased expression of RELA protein] (PMID 34405727)
- [SN50 peptide co-treated with the compound] results in decreased activity of RELA protein (PMID 16478757)
- [Sodium Selenite co-treated with coenzyme Q10] inhibits the reaction [the compound results in increased expression of RELA protein] (PMID 37967787)
- U 78517F inhibits the reaction [the compound results in decreased activity of RELA protein] (PMID 16478757)
- wogonin inhibits the reaction [[the compound results in increased abundance of Cadmium] which results in increased activity of and affects the localization of RELA protein] (PMID 32781062)
- [the compound results in increased abundance of Cadmium] which results in decreased expression of RET mRNA (PMID 39012411)
- [the compound results in increased abundance of Cadmium] which results in increased expression of RGCC mRNA (PMID 39012411)
- [the compound results in increased abundance of Cadmium] which results in increased expression of RGD1564712 mRNA (PMID 39012411)
- [the compound results in increased abundance of Cadmium] which results in decreased expression of RGL1 mRNA (PMID 39012411)
- [the compound results in increased abundance of Cadmium] which results in decreased expression of RILPL1 mRNA (PMID 39012411)
- acetovanillone promotes the reaction [Carvedilol inhibits the reaction [the compound results in increased expression of RIPK1 protein]] (PMID 37002251)
- Carvedilol inhibits the reaction [the compound results in increased expression of RIPK1 protein] (PMID 37002251)
- Carvedilol promotes the reaction [acetovanillone inhibits the reaction [the compound results in increased expression of RIPK1 protein]] (PMID 37002251)
- acetovanillone inhibits the reaction [the compound results in increased expression of RIPK3 protein] (PMID 37002251)
- acetovanillone promotes the reaction [Carvedilol inhibits the reaction [the compound results in increased expression of RIPK3 protein]] (PMID 37002251)
- Carvedilol inhibits the reaction [the compound results in increased expression of RIPK3 protein] (PMID 37002251)
- Carvedilol promotes the reaction [acetovanillone inhibits the reaction [the compound results in increased expression of RIPK3 protein]] (PMID 37002251)
- [the compound results in increased abundance of Cadmium] which results in increased expression of RNF165 mRNA (PMID 39012411)
- [the compound results in increased abundance of Cadmium] which results in decreased expression of RNF216 mRNA (PMID 39012411)
- [the compound results in increased abundance of Cadmium] which results in decreased expression of RPP38 mRNA (PMID 39012411)
- Egtazic Acid inhibits the reaction [the compound results in increased phosphorylation of RPS6 protein] (PMID 21544200)
- 1,2-bis(2-aminophenoxy)ethane N,N,N',N'-tetraacetic acid acetoxymethyl ester inhibits the reaction [the compound results in increased phosphorylation of RPS6KB1 protein] (PMID 21544200)
- Acetylcysteine inhibits the reaction [the compound results in increased phosphorylation of RPS6KB1 protein] (PMID 21195169)
- AICA ribonucleotide inhibits the reaction [the compound results in increased phosphorylation of RPS6KB1 protein] (PMID 21195169)
- celastrol inhibits the reaction [the compound results in increased phosphorylation of RPS6KB1 protein] (PMID 24111524)
- Egtazic Acid inhibits the reaction [the compound results in increased phosphorylation of RPS6KB1 protein] (PMID 21544200)
- KN 93 inhibits the reaction [the compound results in increased phosphorylation of RPS6KB1 protein] (PMID 21933187)
- Sirolimus inhibits the reaction [the compound results in increased phosphorylation of RPS6KB1 protein] (PMID 18021293)
- Trifluoperazine inhibits the reaction [the compound results in increased phosphorylation of RPS6KB1 protein] (PMID 21544200)
- Wortmannin inhibits the reaction [the compound results in increased phosphorylation of RPS6KB1 protein] (PMID 21195169)
- [the compound results in increased abundance of Cadmium] which results in decreased expression of RRAGD mRNA (PMID 39012411)
- [the compound results in increased abundance of Cadmium] which results in increased expression of RRM2B mRNA (PMID 39012411)
- [the compound results in increased abundance of Cadmium] which results in decreased expression of RSAD2 mRNA (PMID 39012411)
- [the compound results in increased abundance of Cadmium] which results in decreased expression of RSF1 mRNA (PMID 39012411)
- [the compound results in increased abundance of Cadmium] which results in increased expression of RSRP1 mRNA (PMID 39012411)
- [the compound results in increased abundance of Cadmium] which results in increased expression of RTN2 mRNA (PMID 39012411)
- [the compound results in increased abundance of Cadmium] which results in increased expression of RUNDC3A mRNA (PMID 39012411)
- [the compound results in increased abundance of Cadmium] which results in decreased expression of RUNX2 mRNA (PMID 30933759)
- Melatonin inhibits the reaction [the compound results in decreased expression of RUNX2 mRNA] (PMID 31809235)
- WNT3A protein inhibits the reaction [the compound results in decreased expression of RUNX2 protein] (PMID 30917596)
- [the compound results in increased abundance of Cadmium] which results in increased expression of RYR1 mRNA (PMID 37244046)
- [the compound results in increased abundance of Cadmium] which results in increased expression of RYR1 protein (PMID 37244046)
- Calcium Carbonate promotes the reaction [Cholecalciferol inhibits the reaction [[the compound results in increased abundance of Cadmium] which results in increased expression of RYR1 mRNA]] (PMID 37244046)
- Calcium Carbonate promotes the reaction [Cholecalciferol inhibits the reaction [[the compound results in increased abundance of Cadmium] which results in increased expression of RYR1 protein]] (PMID 37244046)
- Cholecalciferol inhibits the reaction [[the compound results in increased abundance of Cadmium] which results in increased expression of RYR1 mRNA] (PMID 37244046)
- Cholecalciferol inhibits the reaction [[the compound results in increased abundance of Cadmium] which results in increased expression of RYR1 protein] (PMID 37244046)
- [the compound results in increased abundance of Cadmium] which results in decreased expression of S100A1 mRNA (PMID 37244046)
- [the compound results in increased abundance of Cadmium] which results in decreased expression of S100A1 protein (PMID 37244046)
- Calcium Carbonate promotes the reaction [Cholecalciferol inhibits the reaction [[the compound results in increased abundance of Cadmium] which results in decreased expression of S100A1 mRNA]] (PMID 37244046)
- Calcium Carbonate promotes the reaction [Cholecalciferol inhibits the reaction [[the compound results in increased abundance of Cadmium] which results in decreased expression of S100A1 protein]] (PMID 37244046)
- Cholecalciferol inhibits the reaction [[the compound results in increased abundance of Cadmium] which results in decreased expression of S100A1 mRNA] (PMID 37244046)
- Cholecalciferol inhibits the reaction [[the compound results in increased abundance of Cadmium] which results in decreased expression of S100A1 protein] (PMID 37244046)
- [the compound results in increased abundance of Cadmium] which results in increased expression of S100B mRNA (PMID 37244046)
- [the compound results in increased abundance of Cadmium] which results in increased expression of S100B protein (PMID 37244046)
- Calcium Carbonate inhibits the reaction [[the compound results in increased abundance of Cadmium] which results in increased expression of S100B mRNA] (PMID 37244046)
- Calcium Carbonate inhibits the reaction [[the compound results in increased abundance of Cadmium] which results in increased expression of S100B protein] (PMID 37244046)
- Calcium Carbonate promotes the reaction [Cholecalciferol inhibits the reaction [[the compound results in increased abundance of Cadmium] which results in increased expression of S100B mRNA]] (PMID 37244046)
- Calcium Carbonate promotes the reaction [Cholecalciferol inhibits the reaction [[the compound results in increased abundance of Cadmium] which results in increased expression of S100B protein]] (PMID 37244046)
- Cholecalciferol inhibits the reaction [[the compound results in increased abundance of Cadmium] which results in increased expression of S100B mRNA] (PMID 37244046)
- Cholecalciferol inhibits the reaction [[the compound results in increased abundance of Cadmium] which results in increased expression of S100B protein] (PMID 37244046)
- [the compound results in increased abundance of Cadmium] which results in decreased expression of S100PBP mRNA (PMID 39012411)
- [the compound results in increased abundance of Cadmium] which results in decreased expression of S1PR2 mRNA (PMID 39012411)
- [the compound results in increased abundance of Cadmium] which results in decreased expression of SBPL mRNA (PMID 39012411)
- the compound inhibits the reaction [Dibutyl Phthalate results in increased expression of SCARB1 mRNA] (PMID 32497820)
- [Sodium Selenite co-treated with coenzyme Q10] inhibits the reaction [the compound results in decreased expression of SCARB1 protein] (PMID 37967787)
- [the compound results in increased abundance of Cadmium] which results in decreased expression of SCD2 mRNA (PMID 39012411)
- [the compound results in increased abundance of Cadmium] which results in increased expression of SCN3A mRNA (PMID 39012411)
- [the compound results in increased abundance of Cadmium] which results in decreased expression of SCRN1 mRNA (PMID 39012411)
- [the compound results in increased abundance of Cadmium] which results in increased expression of SDCBP mRNA (PMID 39012411)
- [the compound results in increased abundance of Cadmium] which results in increased expression of SDE2 mRNA (PMID 39012411)
- [the compound results in increased abundance of Cadmium] which results in decreased expression of SDR16C5 mRNA (PMID 39012411)
- [the compound results in increased abundance of Cadmium] which results in decreased expression of SEC24D mRNA (PMID 39012411)
- [Sodium Selenite co-treated with the compound] results in increased expression of SELENOP mRNA (PMID 20643113)
- [the compound results in increased abundance of Cadmium] which results in increased expression of SEMA4G mRNA (PMID 39012411)
- [the compound results in increased abundance of Cadmium] which results in decreased expression of SERF2 mRNA (PMID 39012411)
- [the compound results in increased abundance of Cadmium] which results in decreased expression of SERINC2 mRNA (PMID 39012411)
- [the compound results in increased abundance of Cadmium] which results in increased expression of SERPINB1A mRNA (PMID 39012411)
- [the compound results in increased abundance of Cadmium] which results in increased expression of SERPIND1 mRNA (PMID 39012411)
- [the compound co-treated with diallyl disulfide] results in decreased expression of SESN2 mRNA (PMID 31077537)
- 3,3',4,5'-tetrahydroxystilbene inhibits the reaction [the compound results in decreased expression of SF1 mRNA] (PMID 31496657)
- [the compound co-treated with diallyl disulfide] results in decreased expression of SFN mRNA (PMID 31077537)
- [the compound results in increased abundance of Cadmium] which results in decreased expression of SHC4 mRNA (PMID 39012411)
- [the compound results in increased abundance of Cadmium] which results in increased expression of SHH mRNA (PMID 39012411)
- [the compound results in increased abundance of Cadmium] which results in decreased expression of SHISA4 mRNA (PMID 39012411)
- [the compound results in increased abundance of Cadmium] which results in decreased expression of SIGLEC10 mRNA (PMID 39012411)
- acetovanillone inhibits the reaction [the compound results in decreased expression of SIRT1 mRNA] (PMID 37002251)
- acetovanillone promotes the reaction [Carvedilol inhibits the reaction [the compound results in decreased expression of SIRT1 mRNA]] (PMID 37002251)
- Acetylcysteine inhibits the reaction [the compound results in decreased expression of SIRT1 protein] (PMID 36493885)
- agomelatine inhibits the reaction [[the compound results in increased abundance of Cadmium] which results in decreased expression of SIRT1 mRNA] (PMID 37819390)
- agomelatine inhibits the reaction [[the compound results in increased abundance of Cadmium] which results in decreased expression of SIRT1 protein] (PMID 36356678)
- the compound results in decreased expression of and results in decreased activity of SIRT1 protein (PMID 31433112)
- [the compound results in increased abundance of Cadmium] which results in decreased expression of SIRT1 mRNA (PMID 34558789, 37819390)
- [the compound results in increased abundance of Cadmium] which results in decreased expression of SIRT1 protein (PMID 36356678, 36527706)
- Carvedilol inhibits the reaction [the compound results in decreased expression of SIRT1 mRNA] (PMID 37002251)
- Carvedilol promotes the reaction [acetovanillone inhibits the reaction [the compound results in decreased expression of SIRT1 mRNA]] (PMID 37002251)
- Resveratrol inhibits the reaction [the compound results in decreased expression of and results in decreased activity of SIRT1 protein] (PMID 31433112)
- Resveratrol inhibits the reaction [the compound results in decreased expression of SIRT1 protein] (PMID 36493885)
- SIRT1 protein inhibits the reaction [the compound results in increased acetylation of SOD2 protein] (PMID 37451666)
- SIRT1 protein inhibits the reaction [the compound results in increased expression of TP53 protein] (PMID 37451666)
- SIRT1 protein promotes the reaction [the compound results in increased expression of UCP2 protein] (PMID 37451666)
- SRT1720 inhibits the reaction [[the compound results in increased abundance of Cadmium] which results in decreased expression of SIRT1 protein] (PMID 36527706)
- [the compound results in increased abundance of Cadmium] which results in decreased expression of SIRT3 protein (PMID 38841432)
- Curcumin inhibits the reaction [[the compound results in increased abundance of Cadmium] which results in decreased expression of SIRT3 protein] (PMID 38841432)
- [the compound results in increased abundance of Cadmium] which results in increased expression of SLAMF9 mRNA (PMID 39012411)
- [the compound results in increased abundance of Cadmium] which results in increased expression of SLC10A1 mRNA (PMID 39012411)
- [the compound results in increased abundance of Cadmium] which results in increased expression of SLC11A2 mRNA (PMID 31390532)
- [the compound results in increased abundance of Cadmium] which results in increased expression of SLC11A2 protein (PMID 31390532)
- Chlorogenic Acid inhibits the reaction [[the compound results in increased abundance of Cadmium] which results in increased expression of SLC11A2 mRNA] (PMID 31390532)
- Chlorogenic Acid inhibits the reaction [[the compound results in increased abundance of Cadmium] which results in increased expression of SLC11A2 protein] (PMID 31390532)
- [the compound results in increased abundance of Cadmium] which results in decreased expression of SLC12A2 mRNA (PMID 39012411)
- [the compound results in increased abundance of Cadmium] which results in increased expression of SLC15A1 mRNA (PMID 39012411)
- [the compound results in increased abundance of Cadmium] which results in increased expression of SLC16A10 mRNA (PMID 39012411)
- [the compound results in increased abundance of Cadmium] which results in increased expression of SLC17A1 mRNA (PMID 39012411)
- [the compound results in increased abundance of Cadmium] which results in decreased expression of SLC17A6 mRNA (PMID 39012411)
- [the compound results in increased abundance of Cadmium] which results in decreased expression of SLC25A33 mRNA (PMID 39012411)
- [the compound results in increased abundance of Cadmium] which results in decreased expression of SLC25A4 mRNA (PMID 39012411)
- [the compound results in increased abundance of Cadmium] which results in increased expression of SLC26A1 mRNA (PMID 39012411)
- [the compound results in increased abundance of Cadmium] which results in decreased expression of SLC27A4 mRNA (PMID 39012411)
- [the compound results in increased abundance of Cadmium] which results in decreased expression of SLC2A13 mRNA (PMID 39012411)
- Ascorbic Acid inhibits the reaction [the compound results in decreased expression of SLC2A2 mRNA] (PMID 38284084)
- [the compound results in increased abundance of Cadmium] which results in increased expression of SLC2A2 mRNA (PMID 39012411)
- Metformin inhibits the reaction [the compound results in decreased expression of SLC2A2 mRNA] (PMID 38284084)
- taxifolin inhibits the reaction [the compound results in decreased expression of SLC2A2 mRNA] (PMID 38284084)
- [the compound results in increased abundance of Cadmium] which results in increased expression of SLC30A1 mRNA (PMID 39012411)
- zinc chloride affects the reaction [the compound affects the expression of SLC30A1 mRNA] (PMID 25653005)
- [the compound results in increased abundance of Cadmium] which results in increased expression of SLC30A2 mRNA (PMID 39012411)
- zinc chloride affects the reaction [the compound affects the expression of SLC30A2 mRNA] (PMID 25653005)
- zinc chloride affects the reaction [the compound affects the expression of SLC30A4 mRNA] (PMID 25653005)
- [the compound results in increased abundance of Cadmium] which results in increased expression of SLC34A1 mRNA (PMID 39012411)
- [the compound results in increased abundance of Cadmium] which results in decreased expression of SLC35C1 mRNA (PMID 39012411)
- [the compound results in increased abundance of Cadmium] which results in decreased expression of SLC37A1 mRNA (PMID 39012411)
- [the compound results in increased abundance of Cadmium] which results in decreased expression of SLC38A1 mRNA (PMID 39012411)
- [the compound results in increased abundance of Cadmium] which results in increased expression of SLC39A10 mRNA (PMID 39012411)
- [the compound results in increased abundance of Cadmium] which results in decreased expression of SLC39A14 mRNA (PMID 39012411)
- zinc chloride inhibits the reaction [the compound results in increased expression of SLC39A3 mRNA] (PMID 25653005)
- zinc chloride inhibits the reaction [the compound results in increased expression of SLC39A4 mRNA] (PMID 25653005)
- [the compound results in increased abundance of Cadmium] which results in decreased expression of SLC39A8 mRNA (PMID 39012411)
- SLC39A8 protein affects the reaction [Sodium Bicarbonate results in increased uptake of the compound] (PMID 21509381)
- SLC39A8 protein results in increased uptake of the compound (PMID 21509381)
- zinc chloride inhibits the reaction [the compound results in increased expression of SLC39A8 mRNA] (PMID 25653005)
- [the compound results in increased abundance of Cadmium] which results in increased expression of SLC4A8 mRNA (PMID 39012411)
- [the compound results in increased abundance of Cadmium] which results in increased expression of SLC6A13 mRNA (PMID 39012411)
- [the compound results in increased abundance of Cadmium] which results in increased expression of SLC7A11 mRNA (PMID 39012411)
- [the compound results in increased abundance of Cadmium] which results in decreased expression of SLC9A9 mRNA (PMID 39012411)
- [the compound results in increased abundance of Cadmium] which results in increased expression of SLCO1A1 mRNA (PMID 39012411)
- [the compound results in increased abundance of Cadmium] which results in increased expression of SLCO1A2 mRNA (PMID 39012411)
- [the compound results in increased abundance of Cadmium] which results in increased expression of SLCO1A5 mRNA (PMID 39012411)
- [the compound results in increased abundance of Cadmium] which results in decreased expression of SLCO3A1 mRNA (PMID 39012411)
- [the compound results in increased abundance of Cadmium] which results in decreased expression of SLF2 mRNA (PMID 39012411)
- [the compound results in increased abundance of Cadmium] which results in increased expression of SLIT3 mRNA (PMID 39012411)
- [the compound results in increased abundance of Cadmium] which results in increased expression of SLITRK6 mRNA (PMID 39012411)
- Qing Ye Dan inhibits the reaction [the compound results in increased phosphorylation of SMAD2 protein] (PMID 28992620)
- Qing Ye Dan inhibits the reaction [the compound results in increased phosphorylation of SMAD3 protein] (PMID 28992620)
- Qing Ye Dan inhibits the reaction [the compound results in decreased expression of SMAD7 protein] (PMID 28992620)
- [the compound results in increased abundance of Cadmium] which results in increased expression of SMAP2 mRNA (PMID 39012411)
- [the compound results in increased abundance of Cadmium] which results in decreased expression of SMO mRNA (PMID 39012411)
- [the compound results in increased abundance of Cadmium] which results in increased expression of SMPD3 mRNA (PMID 39012411)
- [the compound results in increased abundance of Cadmium] which results in increased expression of SNAI1 mRNA (PMID 39012411)
- [the compound results in increased abundance of Cadmium] which results in decreased expression of SNCG mRNA (PMID 39012411)
- [the compound results in increased abundance of Cadmium] which results in decreased expression of SNX17 mRNA (PMID 39012411)
- [the compound results in increased abundance of Cadmium] which results in decreased expression of SNX33 mRNA (PMID 39012411)
- [the compound results in increased abundance of Cadmium] which results in decreased expression of SOAT1 mRNA (PMID 39012411)
- [the compound co-treated with Melatonin] results in increased expression of SOD1 mRNA (PMID 21442002)
- [the compound results in increased abundance of Cadmium] which results in decreased expression of SOD1 mRNA (PMID 26935153)
- Fra a 1 allergen, Fragaria ananassa inhibits the reaction [the compound results in decreased expression of SOD1 protein] (PMID 28110594)
- Grape Seed Extract inhibits the reaction [[the compound results in increased abundance of Cadmium] which results in decreased expression of SOD1 mRNA] (PMID 26935153)
- [Silicon Dioxide analog co-treated with the compound] results in increased expression of SOD1 protein (PMID 22898625)
- [Sodium Selenite co-treated with coenzyme Q10] inhibits the reaction [the compound results in decreased activity of SOD1 protein] (PMID 37967787)
- [the compound results in increased abundance of Cadmium] which results in increased activity of SOD2 protein (PMID 36527706)
- Manganese inhibits the reaction [the compound results in decreased activity of SOD2 protein] (PMID 12204541)
- protocatechuic acid inhibits the reaction [the compound results in decreased expression of SOD2 mRNA] (PMID 32392679)
- puerarin inhibits the reaction [[the compound results in increased abundance of Cadmium] which results in increased activity of SOD2 protein] (PMID 36527706)

Compound: Cadmium Chloride (MeSH D019256)
